2-acylglycero-3-phosphoinositol

SwissLipids class SLM:000001162.
Abbreviation: LPI
Synonyms: Lysophosphatidylinositol
Parent class: Monoacylglycero-3-phosphoinositol
Formula: C10H17O12PR
SMILES: OCC(COP([O-])(=O)OC1C(O)C(O)C(O)C(O)C1O)OC([*])=O
ChEBI: CHEBI:78233
Subclasses: 2-acyl-sn-glycero-3-phospho-1D-myo-inositol
Lipid structures in the class: 64